Regulated entity: SHANK1
Type: protein
Organism: Homo sapiens
Identifier: Q9Y566
Protein name: SH3 and multiple ankyrin repeat domains protein 1

Curated causal relations that act on it:
1. HOMER (protein family: HOMER1, HOMER2, HOMER3) up-regulates the activity of SHANK1 by binding.
  Evidence (PMID 17243894; Homo sapiens): It has been shown that Homer, a scaffold protein with a single EVH1 domain that binds to Shank, mGluR1, and other postsynaptic proteins (98) (Figure 3), exists as a tetramer, thus allowing it to cross-link several interacting proteins in the PSD
2. HOMER1 (Homer protein homolog 1) up-regulates the activity of SHANK1 by binding.
  Evidence (PMID 17243894; Homo sapiens, neuron): It has been shown that Homer, a scaffold protein with a single EVH1 domain that binds to Shank, mGluR1, and other postsynaptic proteins (98) (Figure 3), exists as a tetramer, thus allowing it to cross-link several interacting proteins in the PSD
3. FMR1 (Fragile X messenger ribonucleoprotein 1) up-regulates the quantity of SHANK1 by post transcriptional regulation.
  Evidence (PMID 32118033; Mus musculus): These results point toward a novel mechanism by which FUS targets neuronal mRNA and given that these PSD-95 and Shank1 3'-UTR G quadruplex structures are also targeted by the fragile X mental retardation protein (FMRP), they raise the possibility that FUS and FMRP might work together to regulate the translation of these neuronal mRNA targets.
4. FUS (RNA-binding protein FUS) up-regulates the quantity of SHANK1 by post transcriptional regulation.
  Evidence (PMID 32118033; Mus musculus, brain): These results point toward a novel mechanism by which FUS targets neuronal mRNA and given that these PSD-95 and Shank1 3'-UTR G quadruplex structures are also targeted by the fragile X mental retardation protein (FMRP), they raise the possibility that FUS and FMRP might work together to regulate the translation of these neuronal mRNA targets. As seen in Figure 7 (top panel), both PSD-95 Q1-Q2 and Shank1a GQ probes pulled down endogenous FUS, whereas their M2 mutants did not, indicating that the GQ structure is sufficient for recognition.
5. DLGAP1 (DLG-associated protein 1) up-regulates the activity of SHANK1 by relocalization.
  Evidence (PMID 28179641; Homo sapiens, neuron): SHANK proteins are 'master' scaffolding proteins that tether and organize intermediate scaffolding proteins. They are located at excitatory synapses, where they are crucial for proper synaptic development and function. SAPAP proteins subsequently bind to the PDZ domain of members of the SHANK protein family. SHANK proteins then bind to the actin cytoskeleton and to Homer protein, which in turn interacts with mGluRs. Through these extended links, PSD95, SAPAP, SHANK and Homer proteins form a quaternary complex that brings together mGluR and NMDAR complexes in the PSD (FIG. 3).
6. DLGAP2 (DLG-associated protein 2) up-regulates the activity of SHANK1 by relocalization.
  Evidence (PMID 28179641; Homo sapiens, neuron): SHANK proteins are 'master' scaffolding proteins that tether and organize intermediate scaffolding proteins. They are located at excitatory synapses, where they are crucial for proper synaptic development and function. SAPAP proteins subsequently bind to the PDZ domain of members of the SHANK protein family. SHANK proteins then bind to the actin cytoskeleton and to Homer protein, which in turn interacts with mGluRs. Through these extended links, PSD95, SAPAP, SHANK and Homer proteins form a quaternary complex that brings together mGluR and NMDAR complexes in the PSD (FIG. 3).
7. DLGAP3 (DLG-associated protein 3) up-regulates the activity of SHANK1 by relocalization.
  Evidence (PMID 28179641; Homo sapiens, neuron): SHANK proteins are 'master' scaffolding proteins that tether and organize intermediate scaffolding proteins. They are located at excitatory synapses, where they are crucial for proper synaptic development and function. SAPAP proteins subsequently bind to the PDZ domain of members of the SHANK protein family. SHANK proteins then bind to the actin cytoskeleton and to Homer protein, which in turn interacts with mGluRs. Through these extended links, PSD95, SAPAP, SHANK and Homer proteins form a quaternary complex that brings together mGluR and NMDAR complexes in the PSD (FIG. 3).
8. DLGAP4 (DLG-associated protein 4) up-regulates the activity of SHANK1 by relocalization.
  Evidence (PMID 28179641; Homo sapiens, neuron): SHANK proteins are 'master' scaffolding proteins that tether and organize intermediate scaffolding proteins. They are located at excitatory synapses, where they are crucial for proper synaptic development and function. SAPAP proteins subsequently bind to the PDZ domain of members of the SHANK protein family. SHANK proteins then bind to the actin cytoskeleton and to Homer protein, which in turn interacts with mGluRs. Through these extended links, PSD95, SAPAP, SHANK and Homer proteins form a quaternary complex that brings together mGluR and NMDAR complexes in the PSD (FIG. 3).
9. DLGAP5 (DLG-associated protein 5) up-regulates the activity of SHANK1 by relocalization.
  Evidence (PMID 28179641; Homo sapiens, neuron): SHANK proteins are 'master' scaffolding proteins that tether and organize intermediate scaffolding proteins. They are located at excitatory synapses, where they are crucial for proper synaptic development and function. SAPAP proteins subsequently bind to the PDZ domain of members of the SHANK protein family. SHANK proteins then bind to the actin cytoskeleton and to Homer protein, which in turn interacts with mGluRs. Through these extended links, PSD95, SAPAP, SHANK and Homer proteins form a quaternary complex that brings together mGluR and NMDAR complexes in the PSD (FIG. 3).